Relations of Homo sapiens TP53BP1 in PhosphoSitePlus, through Pathway Commons

TP53BP1 has its phosphorylation controlled by ATM [PMID 12697768, 17525332, 17553757, 17940005, 18669648, 18996087 and 16 more]; ATR [PMID 15302935, 16964243, 17525332, 17553757, 18452278, 18669648 and 19 more]; AURKB [PMID 18669648, 23186163, 23911959, 25159151, 28415769]; CDK1 [PMID 17287340, 17446864, 18452278, 18669648, 19351860, 19413330 and 34 more]; CHEK1 [PMID 17287340, 18452278, 18669648, 19413330, 19651622, 19664995 and 29 more]; PLK1 [PMID 18452278, 18669648, 19413330, 19651622, 19664994, 19690332 and 25 more]; PRKAA1 [PMID 17287340, 18452278, 20815410, 21413766, 21712546, 21983960 and 14 more]; PRKAA2 [PMID 17287340, 18452278, 20815410, 21413766, 21712546, 21983960 and 14 more]; PRKAG2 [PMID 17287340, 18452278, 20815410, 21413766, 21712546, 21983960 and 14 more].
TP53BP1 has its state changed by ATM [PMID 12447390, 12697768, 17525332, 17553757, 17940005, 18669648 and 18 more].